Caption: The modulatory effect of curcumin on the JAK/STAT3 pathway. Curcumin inhibits the JAK/STAT3 signaling pathway through the regulation of its key components. Curcumin downregulates STAT, JAK, and IL-6 expression and inhibits STAT translocation into the nucleus, which results in the suppression of cell proliferation, invasion, and metastasis in hormone receptor negative breast cancer. Cur: curcumin, JAK: janus kinase, STAT: signal transducer and activator of transcription, IL-6: interleukin-6.
Paper: Curcumin: Modulator of Key Molecular Signaling Pathways in Hormone-Independent Breast Cancer. Reyhaneh Farghadani, et al. Cancers (Basel). 2021 Jul;13(14):3427. PMC8307022, F2
Pathway figure: Curcumin: Modulator of Key Molecular Signaling Pathways in Hormone-Independent Breast Cancer
